INHBB (inhibin, beta B)
Signalling relations curated in SPIKE. Organism: Homo sapiens.

Member of: Inhibin (complex); Activin (complex); INHBs (family)